Caption: Metabolic pathway for amino acid biosynthesis and 3-methyl-1-butanol production. All genes are from E. coli unless otherwise noted. BS B. subtilis, LL L. lactis, SC S. cerevisiae
Paper: 3-Methyl-1-butanol production in Escherichia coli: random mutagenesis and two-phase fermentation. Michael R. Connor, et al. Appl Microbiol Biotechnol. 2010 Apr;86(4):1155-1164. PMC2844964, F1
Pathway figure: Metabolic pathway for amino acid biosynthesis and 3-methyl-1-butanol production
